# Pyruvate oxidation

Organism: Bacteria and Archaea
Source: COG database 2024

Orthologous groups:
- AcoB: Pyruvate/2-oxoglutarate/acetoin dehydrogenase complex, dehydrogenase (E1) component, beta subunit (COG0022; category energy production and conversion; PDB 2OZL)
- AceF: Pyruvate/2-oxoglutarate dehydrogenase complex, dihydrolipoamide acyltransferase (E2) component (COG0508; category energy production and conversion; PDB 1B5S)
- PorA: Pyruvate:ferredoxin oxidoreductase or related 2-oxoacid:ferredoxin oxidoreductase, alpha subunit (COG0674; category energy production and conversion; PDB 5C4I)
- PorB: Pyruvate:ferredoxin oxidoreductase or related 2-oxoacid:ferredoxin oxidoreductase, beta subunit (COG1013; category energy production and conversion; PDB 1B0P)
- PorC: Pyruvate:ferredoxin oxidoreductase or related 2-oxoacid:ferredoxin oxidoreductase, gamma subunit (COG1014; category energy production and conversion; PDB 2RAA)
- AcoA: TPP-dependent pyruvate or acetoin dehydrogenase subunit alpha (COG1071; category energy production and conversion; PDB 1DTW)
- PorD: Pyruvate:ferredoxin oxidoreductase or related 2-oxoacid:ferredoxin oxidoreductase, delta subunit (COG1144; category energy production and conversion; PDB 5C4I)
- Lpd: Dihydrolipoamide dehydrogenase (E3) component of pyruvate/2-oxoglutarate dehydrogenase complex or glutathione oxidoreductase (COG1249; category energy production and conversion; PMID 8061609; PDB 4JDR)
- PflD: Pyruvate-formate lyase (COG1882; category energy production and conversion; PMID 1310545, 31494759; PDB 1CM5)
- AceE: Pyruvate dehydrogenase complex, dehydrogenase (E1) component (COG2609; category energy production and conversion; PDB 1L8A)
- PDC1: TPP-dependent 2-oxoacid decarboxylase, includes indolepyruvate decarboxylase (COG3961; category carbohydrate transport and metabolism, coenzyme transport and metabolism, general function prediction only; PDB 1PYD)
